EC 4.2.1.149: crotonobetainyl-CoA hydratase

Other names: L-carnitinyl-CoA dehydratase
Class: Lyases (EC 4.-.-.-) > Carbon-oxygen lyases (EC 4.2.-.-) > Hydro-lyases (EC 4.2.1.-)
Reaction catalysed:
- (R)-carnitinyl-CoA = crotonobetainyl-CoA + H2O
Rhea reactions: (R)-carnitinyl-CoA = crotonobetainyl-CoA + H2O (RHEA:28338)
Comments:
- The enzyme is also able to use crotonyl-CoA as substrate, with low efficiency.
- Formerly EC 4.2.1.89.
Pathways recorded on its proteins:
- Amine and polyamine metabolism; carnitine metabolism (25)

Swiss-Prot proteins (25 in 25 organisms):
- Citrobacter koseri (strain ATCC BAA-895 / CDC 4225-83 / SGSC4696): caiD (A8ALR7)
- Escherichia coli (strain ATCC 8739 / DSM 1576 / NBRC 3972 / NCIMB 8545 / WDCM 00012 / Crooks): caiD (B1IRE0)
- Escherichia coli (strain K12): caiD (P31551)
- Escherichia coli (strain SMS-3-5 / SECEC): caiD (B1LFW9)
- Escherichia coli O157:H7: caiD (Q8XA35)
- Escherichia coli O6:H1 (strain CFT073 / ATCC 700928 / UPEC): caiD (Q8FLA6)
- Escherichia coli O6:K15:H31 (strain 536 / UPEC): caiD (Q0TLV3)
- Proteus mirabilis (strain HI4320): caiD (B4EY26)
- Proteus sp. (strain LE138): caiD (Q8GB17)
- Salmonella agona (strain SL483): caiD (B5F749)
- Salmonella arizonae (strain ATCC BAA-731 / CDC346-86 / RSK2980): caiD (A9MR28)
- Salmonella choleraesuis (strain SC-B67): caiD (Q57TJ1)
- Salmonella dublin (strain CT_02021853): caiD (B5FHG4)
- Salmonella enteritidis PT4 (strain P125109): caiD (B5R1Q9)
- Salmonella gallinarum (strain 287/91 / NCTC 13346): caiD (B5RGA4)
- Salmonella heidelberg (strain SL476): caiD (B4TIG9)
- Salmonella newport (strain SL254): caiD (B4T6J5)
- Salmonella paratyphi A (strain AKU_12601): caiD (B5BL54)
- Salmonella paratyphi A (strain ATCC 9150 / SARB42): caiD (Q5PIL1)
- Salmonella paratyphi B (strain ATCC BAA-1250 / SPB7): caiD (A9MYJ5)
- Salmonella paratyphi C (strain RKS4594): caiD (C0Q4L2)
- Salmonella schwarzengrund (strain CVM19633): caiD (B4TWR3)
- Salmonella typhi: caiD (Q8Z9L5)
- Salmonella typhimurium (strain LT2 / SGSC1412 / ATCC 700720): caiD (Q8ZRX5)
- Shigella flexneri: caiD (P59395)
